Gluconeogenesis in Helicobacter pylori (strain HPAG1)

Class: Carbohydrate biosynthesis

Member: Fructose-1,6-bisphosphatase class 1, gene fbp (HPAG1_1483), UniProt Q1CR72, EC 3.1.3.11
  beta-D-fructose 1,6-bisphosphate + H2O = beta-D-fructose 6-phosphate + phosphate [RHEA:11064]
  Cofactors: Mg(2+)
  Location: Cytoplasm
  Evidence for the pathway: by sequence model
Member: Glucose-6-phosphate isomerase, gene pgi (HPAG1_1105), UniProt Q1CSA0, EC 5.3.1.9
  alpha-D-glucose 6-phosphate = beta-D-fructose 6-phosphate [RHEA:11816]
  Location: Cytoplasm
  Function: Catalyzes the reversible isomerization of glucose-6-phosphate to fructose-6-phosphate.
  Evidence for the pathway: by sequence model
Member: Triosephosphate isomerase, gene tpiA (HPAG1_0188), UniProt Q1CUW7, EC 5.3.1.1
  D-glyceraldehyde 3-phosphate = dihydroxyacetone phosphate [RHEA:18585]
  Location: Cytoplasm
  Function: Involved in the gluconeogenesis. Catalyzes stereospecifically the conversion of dihydroxyacetone phosphate (DHAP) to D-glyceraldehyde-3-phosphate (G3P).
  Evidence for the pathway: by sequence model
